BCKDHA
Organism: Homo sapiens

Complexes listed under this subunit:
BCKDHA x2, BCKDHB x2 [KEGG-MEDICUS, PDB, hu.MAP3; PDB:2bff, PDB:1ols, PDB:2bfe, PDB:2beu, PDB:2bfc, PDB:1x7w, PDB:1x80, PDB:1dtw]